MdpB2, CoA ligase (MITE MITE0000078; uniprot B0BLM7, genpept ABY66018.1)

Organism: Actinomadura madurae
Cluster: maduropeptin (MIBiG BGC0001008)

Reaction 1: other
  Cc1cccc(O)c1C(=O)O => Cc1ccc(C)c(C(=O)SCCNC(=O)CCNC(=O)[C@H](O)C(C)(C)COP(=O)(O)OP(=O)(O)OC[C@H]2O[C@@H](n3cnc4c(N)ncnc43)[C@H](O)[C@@H]2OP(=O)(O)O)c1O [intermediate]
  reaction SMARTS: [#6:1]-[#6:2]1:[#6:8](-[#6:9](-[#8:11])=[#8:10]):[#6:6](-[#8:7]):[#6:5]:[#6:4]:[#6:3]:1>>[#6]-[#6:5]1:[#6:6](-[#8:7]):[#6:8](-[#6:9](-[#16]-[#6]-[#6]-[#7]-[#6](-[#6]-[#6]-[#7]-[#6](-[#6@@](-[#6](-[#6]-[#8]-[#15](-[#8]-[#15](-[#8]-[#6]/[#6@@]2-[#6@@](\[#8]-[#15](-[#8])(-[#8])=[#8])-[#6@@](\[#8])-[#6@](/[#7]3:[#6]4:[#6](:[#6](:[#7]:[#6]:[#7]:4)-[#7]):[#7]:[#6]:3)-[#8]-2)(-[#8])=[#8])(-[#8])=[#8])(-[#6])-[#6])/[#8])=[#8])=[#8:11])=[#8:10]):[#6:2](-[#6:1]):[#6:3]:[#6:4]:1
  evidence: In vitro assay; doi:10.1021/ja1050814

References: doi:10.1021/ja1050814